Relations of Homo sapiens MTHFD2L in Recon X, through Pathway Commons
These relations were computed from reaction records, so a cited paper may support only one of the underlying steps.

MTHFD2L catalyses a step that follows the step catalysed by ATIC [PMID 2786332, 9378707, 11948179, 14966129]; FTCD [PMID 2786332, 14697341]; HSD17B4 [PMID 1119805, 2383427, 2786332]; MTHFD1 [PMID 2786332]; MTHFS [PMID 2786332, 12764149]; SHMT1 [PMID 2786332, 8505317, 8611185, 9038835, 21163947].
MTHFD2L catalyses a step that precedes the step catalysed by ALDH1L1 [PMID 2733692, 2786332]; ATIC [PMID 2786332, 9378707, 11948179, 14966129]; FPGS [PMID 2786332, 10777604]; HSD17B4 [PMID 1119805, 2383427, 2786332]; MTHFD1 [PMID 1881876, 2786332, 21163947]; SHMT1 [PMID 2786332, 8505317, 8611185, 9038835]; TYMS [PMID 2243092, 2786332, 14967037].
MTHFD2L controls consumption of (6R)-5,10-methenyltetrahydrofolate [PMID 2786332, 8218174, 21163947, 24733394]; (6R)-5,10-methylenetetrahydrofolate(2-) [PMID 2786332]; 10-formyltetrahydrofolate(2-) [PMID 2786332].
MTHFD2L controls production of (6R)-5,10-methenyltetrahydrofolate [PMID 2786332, 8218174, 21163947, 24733394]; (6R)-5,10-methylenetetrahydrofolate(2-) [PMID 2786332]; 10-formyltetrahydrofolate(2-) [PMID 2786332, 8218174, 21163947, 24733394].